A KEGG ortholog group

[Functional classification]
- KEGG Orthology (KO) > Not Included in Pathway or Brite > Unclassified: metabolism > Enzymes with EC numbers
- Enzymes > 1. Oxidoreductases > 1.8  Acting on a sulfur group of donors > 1.8.4  With a disulfide as acceptor > 1.8.4.17  sulfur-oxidizing heterodisulfide reductase-like enzyme system (type I)

The ortholog described above: sulfur-oxidizing heterodisulfide reductase-like enzyme system (type I) subunit A
KEGG ortholog K28385
Symbol: hdrA
EC: 1.8.4.17

[Cross-references]
- COG: COG1148

[References]
- Boughanemi S et al. Microbial oxidative sulfur metabolism: biochemical evidence of the membrane-bound heterodisulfide reductase-like complex of the bacterium Aquifex aeolicus. FEMS Microbiol Lett 363:fnw156 (2016) doi:10.1093/femsle/fnw156
- Koch T and Dahl C. A novel bacterial sulfur oxidation pathway provides a new link between the cycles of organic and inorganic sulfur compounds. ISME J 12:2479-2491 (2018) doi:10.1038/s41396-018-0209-7
